A KEGG ortholog group

Functional classification
* KEGG Orthology (KO) > Brite Hierarchies > Protein families: genetic information processing > Transcription factors
* Transcription factors > Prokaryotic type > Other transcription factors > Others

This ortholog is WhiB family transcriptional regulator, redox-sensing transcriptional regulator.
KEGG ortholog K18955
Symbol: whiB1_2_3_4

Genes in model organisms
* Mycobacterium tuberculosis H37Rv: whiB1, whiB2, whiB3, whiB4

References
* Larsson C et al. Gene expression of Mycobacterium tuberculosis putative transcription factors whiB1-7 in redox environments. PLoS One 7:e37516 (2012) PMID:22829866
